Network analysis obtained from IPA of differentially regulated proteins (p ≤ 0.05) between recurrence (R) and recurrence-free (RF) patients
Downregulation of antigen presentation-associated pathway proteins is linked to poor outcome in triple-negative breast cancer patient tumors. Martin H. Pedersen, et al. Oncoimmunology. 2017;6(5):e1305531. PMC5468003, F5

Network analysis obtained from IPA of differentially regulated proteins (p ≤ 0.05) between recurrence (R) and recurrence-free (RF) patients. Official gene symbols and relative expression values (recurrence-free vs. recurrence) for each protein are depicted.

Automatic matches of the figure's words to Homo sapiens gene names (unchecked): ADAR, STAT1, PML, RNF213, DDX39B, MYO9B, TAPBP, RAB1A, USO1
